# BMI1
Type: protein
Organism: Homo sapiens
Identifier: P35226
Protein name: Polycomb complex protein BMI-1

Curated causal relations that act on it:
SPOP (Speckle-type POZ protein) up-regulates the activity of BMI1 by binding.
  Evidence (PMID 15897469; Homo sapiens, HEK-293 cell): Here, we describe an E3 ubiquitin ligase consisting of SPOP and CULLIN3 that is able to ubiquitinate the PcG protein BMI1 and the variant histone MACROH2A1. To investigate whether BMI1 can form a complex with SPOP and CULLIN3 in vivo, we reconstituted the complex in 293HEK cells. We find that BMI1 readily immunoprecipitates both hemagglutinin (HA)-SPOP and CULLIN3, and, conversely, CULLIN3 immunoprecipitates BMI1 (Fig. 2a). Complex formation depends on the presence of SPOP, in accordance with BMI1 binding to the MATH domain of SPOP (Fig. 1b) and previously published data showing SPOP–CULLIN interaction by means of the BTB/POZ domain of SPOP (30).

UBAP2L (Ubiquitin-associated protein 2-like) up-regulates the activity of BMI1 by binding.
  Evidence (PMID 25185265; Homo sapiens, HEK-293 cell): We identified UBAP2L as a novel BMI1-interacting protein. UBAP2L, BMI1, RNF2, and PHC1 define a novel Polycomb subcomplex

AKT (protein family: AKT1, AKT2, AKT3) up-regulates the activity of BMI1 by phosphorylation at Ser316 (ANRPRKSsVNGSSAT).
  Evidence (PMID 22505453; Homo sapiens, prostate cancer cell line): The polycomb group silencing protein Bmi1 can be phosphorylated by AKT, which enhances its oncogenic potential in PCa. Overexpression of Bmi1 can act in combination with PTEN haploinsufficiency to induce invasive carcinogenic formation in the prostate

AKT1 (RAC-alpha serine/threonine-protein kinase) up-regulates the activity of BMI1 by phosphorylation at Ser316 (ANRPRKSsVNGSSAT).
  Evidence (PMID 22505453): The polycomb group silencing protein Bmi1 can be phosphorylated by AKT, which enhances its oncogenic potential in PCa. Overexpression of Bmi1 can act in combination with PTEN haploinsufficiency to induce invasive carcinogenic formation in the prostate

AKT2 (RAC-beta serine/threonine-protein kinase) up-regulates the activity of BMI1 by phosphorylation at Ser316 (ANRPRKSsVNGSSAT).
  Evidence (PMID 22505453): the polycomb group silencing protein Bmi1 can be phosphorylated by AKT, which enhances its oncogenic potential in PCa. Overexpression of Bmi1 can act in combination with PTEN haploinsufficiency to induce invasive carcinogenic formation in the prostate

AKT3 (RAC-gamma serine/threonine-protein kinase) up-regulates the activity of BMI1 by phosphorylation at Ser316 (ANRPRKSsVNGSSAT).
  Evidence (PMID 22505453): the polycomb group silencing protein Bmi1 can be phosphorylated by AKT, which enhances its oncogenic potential in PCa. Overexpression of Bmi1 can act in combination with PTEN haploinsufficiency to induce invasive carcinogenic formation in the prostate

Membrane_blebbing (phenotype) up-regulates the activity of BMI1 by phosphorylation at Ser316 (ANRPRKSsVNGSSAT).
  Evidence (PMID 22505453): The polycomb group silencing protein Bmi1 can be phosphorylated by AKT, which enhances its oncogenic potential in PCa. Overexpression of Bmi1 can act in combination with PTEN haploinsufficiency to induce invasive carcinogenic formation in the prostate

BMI1 (Polycomb complex protein BMI-1) increases the expression of BMI1 by transcriptional regulation.
  Evidence (PMID 23239878; Homo sapiens, MCF-7 cell): Here, we report that BMI1 autoactivates its own promoter via an E-box present in its promoter.

CD44 (CD44 antigen) increases the expression of BMI1 by transcriptional regulation (indirect).
  Evidence (PMID 34418441; Homo sapiens, fibroblast, pancreatic ductal carcinoma cell): QRT-PCR data revealed that the CD44 KD in CAF-CM treated PC cells significantly decreased mRNA expression levels of CD44, OPN/SPP1, ALDH1A1, ALDH1A3, KLF4, BMI1, and SOX2

SPP1 (Osteopontin) increases the expression of BMI1 by transcriptional regulation (indirect).
  Evidence (PMID 34418441; Homo sapiens, fibroblast, pancreatic ductal carcinoma cell): The OPN/SPP1 KD CAF-CM treated cells significantly reduced the OPN/SPP1, ALDH1A1, ALDH1A3, CD44, KLF4, SOX2, OCT3/4, SOX9, BMI1, and NANOG

Cullin 3-RBX1-Skp1 (complex: RBX1, SKP1, CUL3) up-regulates the activity of BMI1 by ubiquitination.
  Evidence (PMID 15897469; Homo sapiens, HEK-293 cell): BMI1 and MACROH2A1 interact with and are ubiquitinated by the CULLIN3 and SPOP ligase complex. Polyubiquitination of endogenous BMI1 could not be detected, suggesting that only a small amount of the protein undergoes this modification. No significant changes in protein stability were observed, suggesting that ubiquitination serves regulatory functions other than protein degradation of BMI1 and MACROH2A1

Ub:E2 (complex: E2 conjugating enzyme, Ubiquitin) up-regulates the activity of BMI1 by ubiquitination.
  Evidence (PMID 34199813; Homo sapiens): The ubiquitination process is mediated sequentially by three classes of enzymes consisting of a Ub-activating enzyme E1, a Ub-conjugating enzyme E2, and a Ub ligase E3. Ub is first activated by E1 in an adenosine 5′-triphosphate (ATP)-dependent manner t

NDN (Necdin) down-regulates BMI1 (indirect).
  Evidence (PMID 24392140; Homo sapiens, HEK-293 cell): In HEK293A cells transfected with luciferase reporter constructs, necdin relieves Bmi1-dependent repression of p16 promoter activity,

CSNK2A1 (Casein kinase II subunit alpha) destabilizes BMI1 by phosphorylation at Ser110 (SADAANGsNEDRGEV).
  Evidence (PMID 28270146; Homo sapiens): Here we report that CK2α, a nuclear serine threonine kinase, phosphorylates BMI1 at Serine 110 as determined by in-vitro/ex-vivo kinase assay and mass spectrometry. e-expression of the phosphorylatable but not non-phosphorylatable BMI1 rescued clonal growth in endogenous BMI1 silenced cancer cells leading us to speculate that CK2α-mediated phosphorylation stabilizes BMI1 and promotes its oncogenic function.